(E)-1-(glutathion-S-yl)-N-hydroxy-2-(4-hydroxyphenyl)ethan-1-imine (cpd32698) in ModelSEED biochemistry

formula C18H23N4O8S, charge -1, mass 455.462; SMILES [NH3+][C@@H](CCC(=O)N[C@@H](CS/C(Cc1ccc(O)cc1)=N\O)C(=O)NCC(=O)[O-])C(=O)[O-]; InChIKey ASVZVVIRLJACCB-XUJJJAFJSA-M

Synonyms: (Z)-1-(glutathion-S-yl)-N-hydroxy-2-(4-hydroxyphenyl)ethan-1-imine

MetaCyc CPD-20051

Formed in:
- GSH + 1-aci-nitro-2-(4-hydroxyphenyl)ethane <=> H2O + (E)-1-(glutathion-S-yl)-N-hydroxy-2-(4-hydroxyphenyl)ethan-1-imine (rxn42136)
- O2 + GSH + (E)-4-Hydroxyphenylacetaldehyde-oxime + Reduced flavin <=> 2 H2O + H+ + Flavin + (E)-1-(glutathion-S-yl)-N-hydroxy-2-(4-hydroxyphenyl)ethan-1-imine (rxn48530)
Consumed in:
- H2O + (E)-1-(glutathion-S-yl)-N-hydroxy-2-(4-hydroxyphenyl)ethan-1-imine <=> L-Glutamate + (E)-1-(L-cysteinylglycin-S-yl)-N-hydroxy-2-(4-hydroxyphenyl)ethan-1-imine (rxn42649)